# GALNS
Organism: Homo sapiens
Identifier: P34059
Protein name: N-acetylgalactosamine-6-sulfatase

Regulation collected from pathway and interaction resources:
- Signalling regulators without a cited paper, each activates GALNS: ASAH1, STAT3 [Cui2007, Wang]; SUMF1 [Wang]
- ESR1 (Estrogen receptor) induces transcription of GALNS [ExTRI, NTNU.Curated; PMID 21180879]

Intercellular roles and location: extracellular, intracellular, receptor